A drug

Properties:
Formula: C28H34N5O5R. CH4SO3

Efficacy:
Nootropic, Vasodilator, alpha-Adrenergic receptor antagonist

Targets:
ADRA1
ADRA2

Pathways of the targets:
Neuroactive ligand-receptor interaction (hsa04080)
Vascular smooth muscle contraction (hsa04270)

Metabolism:
Enzyme: CYP3A4

Class:
Neuropsychiatric agent
DG01964  Ergot alkaloid
DG01963  Vasodilator, ergot alkaloid
Metabolizing enzyme substrate
DG01633  CYP3A/CYP3A4 substrate
DG02913  CYP3A4 substrate

Name of this drug: Ergoloid mesylates (USP)
KEGG drug D02268
Also called: Dihydroergotoxine mesilate (JP19); Circanol (TN); Hydergine (TN); Inorter (TN)

Classification:
Anatomical Therapeutic Chemical (ATC) classification > C CARDIOVASCULAR SYSTEM > C04 PERIPHERAL VASODILATORS > C04A PERIPHERAL VASODILATORS > C04AE Ergot alkaloids > C04AE01 Ergoloid mesylates
USP drug classification > Antidementia Agents > Antidementia Agents, Other > Ergoloid Mesylates
Drug groups > Neuropsychiatric agent > DG01964  Ergot alkaloid > DG01963  Vasodilator, ergot alkaloid > DG01977  Dihydroergotoxine
Drug groups > Metabolizing enzyme substrate > DG01633  CYP3A/CYP3A4 substrate > DG02913  CYP3A4 substrate > DG01977  Dihydroergotoxine
Target-based classification of drugs > G Protein-coupled receptors > Rhodopsin family > Adrenaline > ADRA1
Target-based classification of drugs > G Protein-coupled receptors > Rhodopsin family > Adrenaline > ADRA2
Drugs listed in the Japanese Pharmacopoeia > Chemicals
Drug metabolizing enzymes and transporters [br08309.html] > Drug metabolizing enzymes

Comment:
Dihydroergocornine (R = -CH(CH3)2)
Dihydroergocristine (R = -CH2C6H5)
Dihydro-alpha-ergocryptine (R = -CH2CH(CH3)2)
Dihydro-beta-ergocryptine (R = -CH(CH3)CH2CH3)
ergot alkaloid derivative
Same as: C14055
ATC code: C04AE01
Chemical structure group: DG01977

Cross-references:
CAS: 8067-24-1
PubChem: 7849327
ChEBI: 34706
J-GLOBAL: J323.057K
